Yeasts Inhabiting Extreme Environments and Their Biotechnological Applications
Yeasts Inhabiting Extreme Environments and Their Biotechnological Applications. Claudia Segal-Kischinevzky, et al. Microorganisms. 2022 Apr;10(4):794. PMC9028089, F2

Representative scheme of the metabolic pathways activated under different stress conditions in non-Saccharomyces or oleaginous yeasts. The abbreviations correspond to reactive oxygen species (ROS), triacylglycerols (TAG), diacylglycerols (DAG), inorganic phosphate (Pi), nicotinamide-adenine dinucleotide phosphate (NADPH or NADP), NADPH oxidases (NOX), mitogen-activated protein kinases (MAPK, MAPKK, and MAPKKK), dihydroxyacetone phosphate (DHAP), transcription factors (TF), endoplasmic reticulum (ER), malic enzyme (ME), ATP-citrate lyase or synthase (ACL), acetyl-CoA carboxylase (ACC), malate dehydrogenase (MHD), and isocitrate dehydrogenase (ICDH). ROS accumulation generates oxidative stress, which increases secondary metabolites, the pentose phosphate pathway, glutamate catabolism, and ER stress. Low-temperature conditions increase neutral fatty acid synthesis from triacylglycerols (TAG), whereas at high temperatures, TAG desaturation increases. In oleaginous yeasts, oligotrophic conditions, such as nitrogen-limitation, induce lipogenesis and TAG accumulation in lipid drops (LD), alleviating lipotoxicity. Based from Patel, et al., 2016 and Shi et al., 2017 [,]. Adapted from “TAG synthesis”, by BioRender.com (2022). Retrieved from https://app.biorender.com/biorender-templates (accessed on 1 February 2022).
